BOS complex subunit NOMO
KEGG ortholog K26500
Symbol: NOMO1_2_3

[Functional classification]
* KEGG Orthology (KO) > Brite Hierarchies > Protein families: genetic information processing > Membrane trafficking
* Membrane trafficking > Endoplasmic reticulum (ER) - Golgi transport > Others > Multi-pass translocon (MPT) complex

[Genes in model organisms]
* Homo sapiens (human): NOMO1, NOMO2, NOMO3
* Mus musculus (house mouse): Nomo1
* Drosophila melanogaster (fruit fly): CG1371
* Caenorhabditis elegans (nematode): nra-4
* Arabidopsis thaliana (thale cress): AT3G62360
* Rattus norvegicus (rat): Nomo1
* Danio rerio (zebrafish): nomo
* Oryza sativa japonica (Japanese rice): 4325779

[Cross-references]
* TC: 8.A.146.1

[References]
* McGilvray PT et al. An ER translocon for multi-pass membrane protein biogenesis. Elife 9:56889 (2020) doi:10.7554/eLife.56889
